PLSCR3 (Homo sapiens): relations recorded in Comparative Toxicogenomics Database

PLSCR3 is affected by 8'-apo-beta,psi-caroten-8'-al [PMID 17034753]; Aflatoxin B2 alpha [PMID 30157460]; Lactic Acid [PMID 30851411]; N(alpha)-methyl-L-tryptophan [PMID 31054353]; Resveratrol [PMID 23557933]; acrylamide [PMID 32763439]; antimycin A [PMID 33512557]; benzo[a]pyrene [PMID 27901495]; beta-carotene [PMID 17034753]; cadmium atom [PMID 35301059]; cisplatin [PMID 27392435]; disodium selenite [PMID 18175754]; ethanol [PMID 20621659]; formaldehyde [PMID 18045764]; gold molecular entity [PMID 34973136]; picoxystrobin [PMID 33512557]; pyrimidifen [PMID 33512557]; valproic acid [PMID 29154799].